Pathway figure: Prostaglandin Analogues on Aqueous Humor Outflow Pathways
Paper: Effects of Prostaglandin Analogues on Aqueous Humor Outflow Pathways. Nelson S. Winkler, et al. J Ocul Pharmacol Ther. 2014 Mar 1;30(2-3):102-109. PMC3991965, FIG. 2.
Automatic matches of the figure's words to Homo sapiens gene names (unchecked): PGF, EGFR, RHO, CTNNB1, TF

Caption: Supported cell signaling cascades for activation of immediate early genes following prostaglandin analogue treatment. Ligand binding to prostaglandin receptor (PR) activates G-protein-dependent (Gαq) and -independent (Gαi) pathways. Activation of Gαq-dependent pathway results in increased intracellular calcium stores and protein kinase C (PKC) induction leading to activation of the mitogen-activated protein kinase (MAPK) pathway. The Gαi-independent pathway leads to activation of Rho signaling. PR activation can also lead to phospholipase Cβ (PLCβ)-dependent transactivation of the epidermal growth factor receptor (EGFR) followed by MAPK and β-catenin activation. MAPK, Rho, and translocation of β-catenin to the nucleus induce gene expression of immediate early genes (eg, early growth response-1) and molecules involved in cell migration and cytoskeleton remodeling. TF, transcription factor; DAG, diacylglycerol; IP3, inositol triphosphate.
